Regulon: RLF2 regulon
Organism: Saccharomyces cerevisiae S288c
Source: YEASTRACT+
Targets: 844 genes: 0 with DNA binding evidence, 844 with expression evidence, 0 with both
Sign: positive means that the factor raises the gene's expression
Systematic name: YPR018W
Product: Rlf2p

Microarray analysis - WT vs TF Deletion (indirect evidence; Reimand 2010, PMID 20385592). Strain BY4741; S288C; R1158. Condition: Standard YPD conditions Dataset ewxtracted from The Longhorn Array Database (LAD). Transcription factor gene deletion. Genes negatively regulated (304):
PAU8, YBR116C, YSW1, YBR178W, DTR1, SMP1, PAU24, KAR4, ATG22, FUS1, FRM2, KIN82, YCR102C, PAU3, BRE4, RGT2, SNA4, UBX3, RXT3, STP4, GPM2, APC11, UPC2, YDR239C, BUD26,
YDR269C, MOR1, MUS81, SDC1, PLM2, KRE28, PAU10, PAU2, RIP1, PXP1, YEA6, KRE29, SHC1, AST2, YER138W-A, MAG1, RPH1, DDI3, SNZ3, THI5, ZNF1, YFL051C, AGX1, PAU5, HSP12,
YFL012W, DCV1, CMK1, GSY1, AIP5, ULI1, SAP155, ZRT1, YGL140C, YGL138C, ITC1, VPS73, YGL074C, VIR1, UGA1, SCM4, MCO32, ART5, CTT1, VMA21, SHY1, FHN1, CAF130, SPG1, MPC3,
SOL4, RIE1, YGR290W, PAU12, YHL042W, ECM12, YHR022C, YHI9, YHR112C, MSH1, ANS1, SPS100, YHR145C, LAM1, SMN1, CRG1, PAU14, VTH1, IMA3, HOP1, YIL060W, NOT3, VID28, PDR11, YIL012W,
DCG1, NRE1, YIR042C, PAU1, VTH2, LAA1, SWI3, INO1, YJL132W, YJL007C, BNA1, YJR056C, CBF1, YJR098C, MCM22, HIR3, DAN1, THI11, OXP1, EAP1, YKL202W, PEX1, SDS22, STE3, SNU114,
NNK1, MCD4, YKL162C, MSN4, TUL1, ECM9, DAL80, ECM4, PAU18, UBI4, RIX7, YLR031W, PAU23, YLR112W, YLR122C, DCN1, PUT1, RMP1, GID11, YLR152C, YLR156W, YLR161W, TAG1, HMX1, ATG38,
YLR252W, RED1, YLR282C, CDA1, SPO77, GAS2, YLR345W, YLR365W, CTR3, YLR419W, SEC39, YLR460C, PAU4, YML131W, ZDS2, TAF13, UFO1, YML083C, WAR1, COG8, SMA2, HUG1, CMP2, CYB2, RSE1,
PRM6, CAT2, LFT1, PLB1, SPO20, RCH1, YMR052C-A, STB2, CTF18, YMR090W, SNO1, SRT1, YMR122C, JLP2, LDO45, ALD2, YMR187C, SPG5, DML1, FUS2, YMR254C, URA10, ATR2, YMR306C-A, DDI2,
THI12, MDJ2, FIG4, YNL324W, PHA2, PRM1, YNL203C, NNR1, APC1, YNL170W, EAF7, YNL134C, MLS1, EFM6, YNL013C, SPO1, IDP3, MRX15, AGA1, BIO3, PUL4, YNR064C, YNR071C, PAU6, AAD15,
YOL163W, YOL162W, PAU20, YOL160W, HXT11, GAS4, YOL131W, NDJ1, IZH4, PSK2, YOL013W-A, YSP3, DNL4, DDL1, YOR024W, IES4, PEX27, SPR2, DSC3, MCP1, OSW1, YOR292C, SNU66, YOR338W, RAD17,
YOR387C, YOR389W, PAU21, YPL278C, OYE3, REV3, SET6, RDS2, DPC25, YPL088W, YPL077C, SSN3, PDH1, ICL2, REC8, YPR039W, ATG11, FHL1, MSS18, MAK16, NTG1, ERP2, PAU7, YAR053W, YBL107W-A,
BNA4, PRX1, YBR012C, REG2, JEM1, NUP82, YJL043W, NUP192, LOH1, MAD2, YDR034C-C, YDR210W-A, YER159C-A, YAR010C, YGR109W-A, YIL080W, YLR410W-A, HXT12, YOR343W-A, YBL101W-A, YBR012W-B, YCL020W, YDR261W-A, YFL002W-B, YGR161W-A,
YGR161W-B, YLR410W-B, YFL013W-A, YIL082W

Microarray analysis - WT vs TF Deletion (indirect evidence; Reimand 2010, PMID 20385592). Strain BY4741; S288C; R1158. Condition: Standard YPD conditions Dataset ewxtracted from The Longhorn Array Database (LAD). Transcription factor gene deletion. Genes positively regulated (540):
YBR089W, TEF2, GRS1, VMA2, OPY1, SUP45, ADH5, ARA1, APD1, TOS1, RPS6B, GDT1, PGI1, MET8, YBR220C, GPX2, TSC10, CHK1, SSH1, PHO89, EMC1, PDI1, YCL041C, SGF29, ILV6,
CDC10, PGK1, YCR013C, RPS14A, CPR4, TUP1, SSB1, YDL228C, GCS1, TIM22, NOP6, YDL211C, GGC1, ARF1, VMA1, RPL41A, RPC53, CCT4, ARF2, PPH21, VCX1, RPL31A, ARP2, GPD1, NOP1,
YRB1, RPS11A, TPI1, RPS13, IPT1, SED1, RLI1, TVP15, INO2, ENT5, RPA14, HOM2, HMO1, HTA1, ADK1, RTN1, MRPL7, PRO1, RSC3, GIC2, SKP1, GPI8, PAL1, SEM1, LSM6,
NCB2, HPT1, RIB3, SAM2, FPR2, HXT13, HYP2, VMA3, YER010C, SBH2, PRO3, GCD11, SMB1, SAH1, SAP1, ISD11, TPA1, RSM18, HIS1, FCY2, RPL34A, FCY21, RNR1, ALD5, MRX1,
MET6, RPS8B, RTT105, GLE2, SCS2, COX15, FTR1, OXA1, MYG1, PAB1, BMH1, PDA1, YFL068W, EMP47, SEC53, YPT1, TUB2, RPL22B, SEC4, YFR006W, HIS2, RPL2A, PHO4, DUG1, RET2,
HXK2, VRG4, EMP24, YGL199C, HUR1, ARO2, RPL1B, RPS2, ARC1, RPL28, YGL102C, HNM1, RPL7A, ERV14, DST1, THG1, RPS25A, TIM21, RPL26B, YGR054W, MUP1, ADE6, RPL11B, PDC6, CLB1,
ECL1, YGR176W, CRH1, ADE3, SER2, RPS0A, MIC26, ENO1, FOL2, EFM1, RPL8A, RPS20, MRP4, LAG1, TIM10, ERG11, ARD1, DED81, VMA16, YHK8, FSH1, YHR078W, GAR1, CDC12, GGA2,
YCK1, MRPL6, MTC6, GND1, RPN10, RPS4B, RPL16A, SIM1, ICE2, RPS24B, EFM4, RPL34B, CBR1, GVP36, TIM44, RPL2B, EPS1, SEC11, YPS6, IMA4, RPS22A, MNN11, RPL17B, ERG20, CIS3,
SFH5, TIF2, LSM1, SYS1, TDH2, ILV3, MDE1, ANB1, RPA12, MOG1, RSM7, RPS5, MET5, HOM6, RPS4A, BAT2, SAC1, STE6, EMC3, RPL17A, ELF1, RPS27A, YKL153W, GPM1, SHE2,
SLD2, YPF1, TMA19, YKL030W, MAE1, RAM2, MRT4, LAC1, RPL14A, PRY2, RPC37, NAP1, RPS21A, PAM17, SIS2, MTD1, TVP38, SRP40, LDB18, RPL8B, GPI13, DPS1, NSE1, SDO1, AAT2,
RPS0B, SHM2, PER33, SPC3, RPL10, ALT1, ACF2, STM1, ACS2, RPS31, CBF5, SAM1, PEX13, NOP56, MSS51, SEC13, NEJ1, NNT1, YLR294C, SFH1, RPL38, NMA1, MID2, RPS25B, YLR339C,
RPL26A, NIT3, ILV5, ADE13, RPS22B, ELO3, SEC61, VAC14, CCW14, CST9, SFP1, LSM3, RPS1A, VMA6, GAB1, RSC9, TUB3, PHO84, DAT1, COQ5, URA5, ALO1, TUB1, TDA9, CPR3,
RPL6A, ERV41, RPS1B, IMD4, SUR7, GSF2, RRN11, YMD8, YOX1, APT1, OST6, GLO1, PLB2, ANY1, ERG5, MRPL3, YMR027W, MSN2, MOT3, ABF2, SEC14, ADH3, UTP15, YMR099C, MUB1,
ILV2, ASC1, YMR119W-A, ADE17, RPL15B, TIF34, SWP1, NUP53, DDR48, YMR173W-A, MMT1, PFK2, HFA1, GAS3, BCH1, DFG5, TRM732, DSK2, MRPL33, ADH2, SCW10, GAS1, NIP1, ELP6, PRE5,
YMR317W, YMR321C, ERR3, YRF1-6, KRE1, VNX1, MCK1, RPS19B, RPL18B, TOS6, PCL1, CAF40, SEC21, HCH1, CAF120, LYP1, SIP3, RAD50, ADE12, PPN2, SSB2, PSY2, RPS3, TDA7, SKO1,
RPL42A, CBK1, FPR1, NCS2, RPS7B, RHO2, MKT1, MKS1, MLF3, TOM7, MSG5, COX5A, COG5, YIP3, YNL043C, BCL1, HHT2, HHF2, PYP1, SMM1, TIM23, RCF2, YNR021W, MRPL50, ALG12,
MRPS12, COQ2, TRM112, LYS9, HOL1, CDC33, VPS68, RPL25, RPS19A, MCH4, MDY2, ITR2, WRS1, YPQ1, ADH1, HST1, PRS5, GPD2, YOL057W, SPE2, RPS15, RPP2A, TAT2, TOS7, HTZ1,
CSI2, RPB11, PFA4, ALG6, AKR2, CKB2, WHI2, TOM6, RPL3, RPT5, ARP8, SER1, ISU2, RPL33B, ENV9, SEC63, VPH1, FSF1, CAF20, YOR277C, SLY41, YOR309C, NOP58, DGK1, RPL20B,
GNT1, PRO2, VMA4, RPA190, GDS1, SNX3, VTS1, PDE2, RPS12, MRS6, FEX1, ERR2, SAM4, MDL2, APM1, CLN2, YPL251W, RPL36B, RBD2, SSO1, FAS2, RPL1A, SAR1, CBP3, RPL7B,
YPL197C, POS5, MRN1, SVS1, TGS1, POC4, RPL33A, YPL142C, RPL5, SEC62, SSU1, RPS6A, RPS9A, RPL21B, TIM50, SVL3, SWI1, RLF2, GLN1, TIF5, YPR044C, NHP6A, YPR053C, TKL1, YPR076W,
YPR090W, TMH18, MRPL51, ISR1, CTR1, NAT3, RPS23B, RRP9, NCE102, MAY24, KRE6, TIF3, PZF1, AQY1, SGE1, GCV3, ADE1, RPL32, MAP2, RPL23A, ALG3, YBL081W, YBL077W, RPS8A, PIN4,
SEC17, POP8, FUS3, RRN6, SLA1, HTA2, HTB2, HHF1, HHT1, TIP1, TAT1, MRPL8, YBR219C, YER160C, YER087C-A
